# S-[(Z)-N-Hydroxy(phenyl)acetimidoyl]-L-glutathione
KEGG compound C21622
Also called: (Z)-1-(Glutathion-S-yl)-N-hydroxy-2-phenylethan-1-imine

Properties
  Formula: C18H24N4O7S
  Exact mass: 440.1366
  Mol weight: 440.47

Reactions
  (E)-Phenylacetaldoxime + [Reduced NADPH---hemoprotein reductase] + Glutathione + Oxygen <=> S-[(Z)-N-Hydroxy(phenyl)acetimidoyl]-L-glutathione + [Oxidized NADPH---hemoprotein reductase] + 2 H2O (R11737, EC 1.14.14.45)
  1-aci-Nitro-2-phenylethane + Glutathione <=> S-[(Z)-N-Hydroxy(phenyl)acetimidoyl]-L-glutathione + H2O (R11739, EC 1.14.14.45)
  S-[(Z)-N-Hydroxy(phenyl)acetimidoyl]-L-glutathione + H2O <=> (Z)-1-(L-Cysteinylglycine-S-yl)-N-hydroxy-2-phenylethane-1-imine + L-Glutamate (R11795, EC 3.4.19.16)

Pathways
  Glucosinolate biosynthesis (map00966)
  Biosynthesis of secondary metabolites (map01110)

Cross-references
  PubChem: 340650286
